Reaction: 5,10-methylenetetrahydrofolate:tRNA-UpsiC (uracil-5-)-methyltransferase
KEGG reaction R03704

Equation:
5,10-Methylenetetrahydrofolate + tRNA containing uridine at position 54 + FADH2 <=> Tetrahydrofolate + tRNA containing ribothymidine at position 54 + FAD

Compounds:
- FAD (C00016, C27H33N9O15P2)
- Tetrahydrofolate (C00101, C19H23N7O6)
- 5,10-Methylenetetrahydrofolate (C00143, C20H23N7O6)
- FADH2 (C01352, C27H35N9O15P2)
- tRNA containing uridine at position 54 (C01764, C9H13N2O9P(C5H8O6PR)n(C5H8O6PR)n)
- tRNA containing ribothymidine at position 54 (C03446, C10H15N2O9P(C5H8O6PR)n(C5H8O6PR)n)

Substrate-product pairs:
- Tetrahydrofolate / 5,10-Methylenetetrahydrofolate (RC00022)
- FAD / FADH2 (RC00126)
- tRNA containing uridine at position 54 / tRNA containing ribothymidine at position 54 (RC00332)

Enzymes:
- methylenetetrahydrofolate---tRNA-(uracil54-C5)-methyltransferase [NAD(P)H-oxidizing] (EC 2.1.1.74)

Cross-references:
- RHEA: 16876
